MNXR155714: 2,4-dienoyl-CoA reductase (NADPH) (16:5(2E,4Z,7Z,10Z,13Z))

Reaction: (2E,4Z,7Z,10Z,13Z)-hexadecapentaenoyl-CoA + NADPH = (3E,7Z,10Z,13Z)-hexadecatetraenoyl-CoA + NADP(+)
Not balanced or not checked.
Compounds:
- (2E,4Z,7Z,10Z,13Z)-hexadecapentaenoyl-CoA (MNXM1093102; biggM:hd2471013coa)
- NADPH (MNXM738702; chebi:57783), C21H26N7O17P3, charge -4, SMILES NC(=O)C1=CN([C@@H]2O[C@H](COP(=O)([O-])OP(=O)([O-])OC[C@H]3O[C@@H](N4C=NC5=C4N=CN=C5N)[C@H](OP(=O)([O-])[O-])[C@@H]3O)[C@@H](O)[C@H]2O)C=CC1
- (3E,7Z,10Z,13Z)-hexadecatetraenoyl-CoA (MNXM1093113; biggM:hd371013coa)
- NADP(+) (MNXM5; chebi:58349), C21H25N7O17P3, charge -3, SMILES NC(=O)C1=CC=C[N+]([C@@H]2O[C@H](COP(=O)([O-])OP(=O)([O-])OC[C@H]3O[C@@H](N4C=NC5=C4N=CN=C5N)[C@H](OP(=O)([O-])[O-])[C@@H]3O)[C@@H](O)[C@H]2O)=C1

The same reaction in each source database:
- BiGG DECOAR165_2E4Z7Z10Z13Z_x (2,4-dienoyl-CoA reductase (NADPH) (16:5(2E,4Z,7Z,10Z,13Z))): Nicotinamide adenine dinucleotide phosphate + (3E,7Z,10Z,13Z)-hexadecatetraenoyl-CoA = H+ + Nicotinamide adenine dinucleotide phosphate - reduced + (2E,4Z,7Z,10Z,13Z)-hexadecapentaenoyl-CoA
